A human disease entry

## Genes
* KARS1 (lysyl-tRNA synthetase 1)

Name of this disease: Congenital deafness and adult-onset progressive leukoencephalopathy
KEGG disease H02687
Category: Nervous system disease

Congenital deafness and adult-onset progressive leukoencephalopathy (DEAPLE) is a severe neurological and neurosensory disease caused by mutations in KARS. Patients have a combination of early-onset deafness and later-onset neurologic deterioration caused by progressive brain white matter abnormalities. KARS encodes mitochondrial and cytoplasmic lysyl tRNA synthase. It has also been reported that biallelic KARS pathogenic variants cause infantile-onset progressive leukodystrophy (LEPID).

## Subgroups
* Infantile-onset progressive leukoencephalopathy with or without deafness (LEPID)

## Classification
* Human diseases in ICD-11 classification > 20 Developmental anomalies > Multiple developmental anomalies or syndromes > LD2H  Syndromic genetic deafness

## Cross-references
* ICD-11: LD2H.Y
* OMIM: 619196 619147

## References
* Scheidecker S et al. Mutations in KARS cause a severe neurological and neurosensory disease with optic neuropathy. Hum Mutat 40:1826-1840 (2019) PMID:31116475 [DEAPLE]
* van der Knaap MS et al. Biallelic variants in LARS2 and KARS cause deafness and (ovario)leukodystrophy. Neurology 92:e1225-e1237 (2019) PMID:30737337 [DEAPLE]
* Itoh M et al. Biallelic KARS pathogenic variants cause an early-onset progressive leukodystrophy. Brain 142:560-573 (2019) PMID:30715177 [LEPID]
